Membrane Transport in an unnamed organism (part 3 of 3)
Subsystem of iBsu1103 (BioModels MODEL2408030002), a genome-scale metabolic model of an unnamed organism. It holds 296 reactions and 210 genes.

- H2O_H2O [cytosol] + ATP_C10H13N5O13P3 [cytosol] + 2 Hydroxyethanesulfonate [extracellular] -> ADP_C10H13N5O10P2 [cytosol] + Orthophosphate_HO4P [cytosol] + H+_H [cytosol] + 2 Hydroxyethanesulfonate [cytosol]. Isethionate transport via ABC system, encoded by MUY_00968 and MUY_00969 and MUY_00970.
- H2O_H2O [cytosol] + ATP_C10H13N5O13P3 [cytosol] + Biotin_C10H15N2O3S [extracellular] -> ADP_C10H13N5O10P2 [cytosol] + Orthophosphate_HO4P [cytosol] + H+_H [cytosol] + Biotin_C10H15N2O3S [cytosol]. Biotin ABC transporter, encoded by MUY_03506.
- H2O_H2O [cytosol] + ATP_C10H13N5O13P3 [cytosol] + Puromycin_C22H30N7O5 [cytosol] -> ADP_C10H13N5O10P2 [cytosol] + Orthophosphate_HO4P [cytosol] + H+_H [cytosol] + Puromycin_C22H30N7O5 [extracellular]. Puromycin efflux  via ABC system (EC 3.6.3.44), encoded by MUY_02218.
- H2O_H2O [cytosol] + ATP_C10H13N5O13P3 [cytosol] + gly glu L [extracellular] -> ADP_C10H13N5O10P2 [cytosol] + Orthophosphate_HO4P [cytosol] + H+_H [cytosol] + gly glu L [cytosol]. Dipeptide transport via ABC system (gly-glu), encoded by MUY_01459 and MUY_01460 and MUY_01461 and MUY_01462.
- H2O_H2O [cytosol] + ATP_C10H13N5O13P3 [cytosol] + Manganese_Mn [extracellular] -> ADP_C10H13N5O10P2 [cytosol] + Orthophosphate_HO4P [cytosol] + Manganese_Mn [cytosol] + H+_H [cytosol]. Manganese-ABC transport (EC 3.6.3.35, 3.A.1.15.-, 7.2.2.c), encoded by MUY_03677 and MUY_03676.
- H2O_H2O [cytosol] + ATP_C10H13N5O13P3 [cytosol] + Molybdate_H2MoO4 [extracellular] -> ADP_C10H13N5O10P2 [cytosol] + Orthophosphate_HO4P [cytosol] + H+_H [cytosol] + Molybdate_H2MoO4 [cytosol]. molybdate transport via ABC system (EC 3.6.3.29, 3.A.1.8.-), encoded by MUY_01205 and MUY_01206.
- H2O_H2O [cytosol] + ATP_C10H13N5O13P3 [cytosol] + Sulfoacetate_C2H2O5S [extracellular] -> ADP_C10H13N5O10P2 [cytosol] + Orthophosphate_HO4P [cytosol] + H+_H [cytosol] + Sulfoacetate_C2H2O5S [cytosol]. sulfoacetate transport via ABC system, encoded by MUY_00968 and MUY_00969 and MUY_00970.
- H2O_H2O [cytosol] + ATP_C10H13N5O13P3 [cytosol] + gamma butyrobetaine [extracellular] -> ADP_C10H13N5O10P2 [cytosol] + Orthophosphate_HO4P [cytosol] + H+_H [cytosol] + gamma butyrobetaine [cytosol]. gamma-butyrobetaine transport in via ABC system, encoded by MUY_02700 and MUY_02699 and MUY_02698.
- H2O_H2O [cytosol] + ATP_C10H13N5O13P3 [cytosol] + L Histidine [extracellular] -> ADP_C10H13N5O10P2 [cytosol] + Orthophosphate_HO4P [cytosol] + H+_H [cytosol] + L Histidine [cytosol]. L-Histidine-ABC transport (EC 3.6.3.21), encoded by MUY_00394.
- H2O_H2O [cytosol] + ATP_C10H13N5O13P3 [cytosol] + Ectoine_C6H10N2O2 [extracellular] -> ADP_C10H13N5O10P2 [cytosol] + Orthophosphate_HO4P [cytosol] + H+_H [cytosol] + Ectoine_C6H10N2O2 [cytosol]. ecotine transport in via ABC system, encoded by MUY_03782 and MUY_03783 and MUY_03784 and MUY_03785.
- H2O_H2O [cytosol] + ATP_C10H13N5O13P3 [cytosol] + Cys Gly [extracellular] -> ADP_C10H13N5O10P2 [cytosol] + Orthophosphate_HO4P [cytosol] + H+_H [cytosol] + Cys Gly [cytosol]. Dipeptide transport via ABC system (cgly) (EC 3.6.3.23, 3.A.1.5.-), encoded by MUY_01459 and MUY_01460 and MUY_01461 and MUY_01462.
- H2O_H2O [cytosol] + ATP_C10H13N5O13P3 [cytosol] + Crotono betaine [extracellular] -> ADP_C10H13N5O10P2 [cytosol] + Orthophosphate_HO4P [cytosol] + H+_H [cytosol] + Crotono betaine [cytosol]. Crotono-betaine ABC transport, encoded by MUY_02700 and MUY_02699 and MUY_02698.
- H2O_H2O [cytosol] + ATP_C10H13N5O13P3 [cytosol] + Choline sulfate [extracellular] -> ADP_C10H13N5O10P2 [cytosol] + Orthophosphate_HO4P [cytosol] + H+_H [cytosol] + Choline sulfate [cytosol]. Choline ABC transport, encoded by MUY_03782 and MUY_03783 and MUY_03784 and MUY_03785.
- H2O_H2O [cytosol] + ATP_C10H13N5O13P3 [cytosol] + ethanesulfonate_C2H5O3S [extracellular] -> ADP_C10H13N5O10P2 [cytosol] + Orthophosphate_HO4P [cytosol] + H+_H [cytosol] + ethanesulfonate_C2H5O3S [cytosol]. ethanesulfonate transport via ABC system, encoded by MUY_00968 and MUY_00969 and MUY_00970.
- H2O_H2O [cytosol] + ATP_C10H13N5O13P3 [cytosol] + ala L glu L [extracellular] -> ADP_C10H13N5O10P2 [cytosol] + Orthophosphate_HO4P [cytosol] + H+_H [cytosol] + ala L glu L [cytosol]. Dipeptide transport via ABC system (ala-glu) (EC 3.A.1.5.-), encoded by MUY_01459 and MUY_01460 and MUY_01461 and MUY_01462.
- H2O_H2O [cytosol] + ATP_C10H13N5O13P3 [cytosol] + Gly Gln [extracellular] -> ADP_C10H13N5O10P2 [cytosol] + Orthophosphate_HO4P [cytosol] + H+_H [cytosol] + Gly Gln [cytosol]. Dipeptide transport via ABC system (gly-gln) (EC 3.6.3.23, 3.A.1.5.-), encoded by MUY_01459 and MUY_01460 and MUY_01461 and MUY_01462.
- H2O_H2O [cytosol] + ATP_C10H13N5O13P3 [cytosol] + L Methionine [extracellular] -> ADP_C10H13N5O10P2 [cytosol] + Orthophosphate_HO4P [cytosol] + L Methionine [cytosol] + H+_H [cytosol]. L-Methionine ABC transport (EC 3.6.3.22), encoded by (MUY_03580 and MUY_03581 and MUY_03582) or (MUY_00996 and MUY_01002) or (MUY_03329 and MUY_03330 and MUY_03332).
- H2O_H2O [cytosol] + ATP_C10H13N5O13P3 [cytosol] + gly asn L [extracellular] -> ADP_C10H13N5O10P2 [cytosol] + Orthophosphate_HO4P [cytosol] + H+_H [cytosol] + gly asn L [cytosol]. Dipeptide transport via ABC system (gly-asn) (EC 3.A.1.5.-), encoded by MUY_01459 and MUY_01460 and MUY_01461 and MUY_01462.
- H2O_H2O [cytosol] + ATP_C10H13N5O13P3 [cytosol] + cd2_Cd [cytosol] -> ADP_C10H13N5O10P2 [cytosol] + Orthophosphate_HO4P [cytosol] + H+_H [cytosol] + cd2_Cd [extracellular]. cadmium transport out via ABC system (EC 3.6.3.3, 3.6.3.46, 3.A.3.-.-), encoded by (MUY_01597) or (MUY_03670).
- H2O_H2O [cytosol] + ATP_C10H13N5O13P3 [cytosol] + Butyro betaine [extracellular] -> ADP_C10H13N5O10P2 [cytosol] + Orthophosphate_HO4P [cytosol] + H+_H [cytosol] + Butyro betaine [cytosol]. Butyro-betaine ABC transport, encoded by MUY_02700 and MUY_02699 and MUY_02698.
- H2O_H2O [cytosol] + ATP_C10H13N5O13P3 [cytosol] + ARSENOBETAINE_C5H11O2As [extracellular] -> ADP_C10H13N5O10P2 [cytosol] + Orthophosphate_HO4P [cytosol] + H+_H [cytosol] + ARSENOBETAINE_C5H11O2As [cytosol]. arsenobetaine transport in via ABC system, encoded by MUY_02700 and MUY_02699 and MUY_02698.
- H2O_H2O [cytosol] + ATP_C10H13N5O13P3 [cytosol] + Fe3+_Fe [extracellular] -> ADP_C10H13N5O10P2 [cytosol] + Orthophosphate_HO4P [cytosol] + H+_H [cytosol] + Fe3+_Fe [cytosol]. Fe3+-ABC transport (EC 3.6.3.30, 7.2.2.e), encoded by (MUY_00440 and MUY_00441 and MUY_00442 and MUY_00443) or (MUY_04040 and MUY_04041 and MUY_04042).
- H2O_H2O [cytosol] + ATP_C10H13N5O13P3 [cytosol] + Nickel_Ni [extracellular] -> ADP_C10H13N5O10P2 [cytosol] + Orthophosphate_HO4P [cytosol] + H+_H [cytosol] + Nickel_Ni [cytosol]. Nickel-ABC transport (EC 3.6.3.24, 7.2.2.i), encoded by MUY_01796.
- H2O_H2O [cytosol] + ATP_C10H13N5O13P3 [cytosol] + gly asp L [extracellular] -> ADP_C10H13N5O10P2 [cytosol] + Orthophosphate_HO4P [cytosol] + H+_H [cytosol] + gly asp L [cytosol]. Dipeptide transport via ABC system (gly-asp) (EC 3.6.3.23), encoded by MUY_01459 and MUY_01460 and MUY_01461 and MUY_01462.
- H2O_H2O [cytosol] + ATP_C10H13N5O13P3 [cytosol] + L Cysteate [extracellular] -> ADP_C10H13N5O10P2 [cytosol] + Orthophosphate_HO4P [cytosol] + H+_H [cytosol] + L Cysteate [cytosol]. cysteate transport via ABC system, encoded by MUY_00968 and MUY_00969 and MUY_00970.
- H2O_H2O [cytosol] + ATP_C10H13N5O13P3 [cytosol] + Hg2+_Hg [cytosol] -> ADP_C10H13N5O10P2 [cytosol] + Orthophosphate_HO4P [cytosol] + H+_H [cytosol] + Hg2+_Hg [extracellular]. Mercury (Hg+2) ABC transporter, encoded by (MUY_03670) or (MUY_01597).
- H2O_H2O [cytosol] + ATP_C10H13N5O13P3 [cytosol] + Ferrichrome_C27H45FeN9O12 [extracellular] -> ADP_C10H13N5O10P2 [cytosol] + Orthophosphate_HO4P [cytosol] + H+_H [cytosol] + Ferrichrome_C27H45FeN9O12 [cytosol]. Ferrichrome ABC transport, encoded by MUY_03649 and MUY_03650 and MUY_03651 and MUY_02730.
- H2O_H2O [cytosol] + ATP_C10H13N5O13P3 [cytosol] + butanesulfonate_C4H9O3S [extracellular] -> ADP_C10H13N5O10P2 [cytosol] + Orthophosphate_HO4P [cytosol] + H+_H [cytosol] + butanesulfonate_C4H9O3S [cytosol]. butanesulfonate transport via ABC system, encoded by MUY_00968 and MUY_00969 and MUY_00970.
- H2O_H2O [cytosol] + ATP_C10H13N5O13P3 [cytosol] + Stachydrine_C7H13NO2 [extracellular] -> ADP_C10H13N5O10P2 [cytosol] + Orthophosphate_HO4P [cytosol] + H+_H [cytosol] + Stachydrine_C7H13NO2 [cytosol]. proline betaine transport in via ABC system, encoded by MUY_02700 and MUY_02699 and MUY_02698.
- H2O_H2O [cytosol] + ATP_C10H13N5O13P3 [cytosol] + Ferroxamine_C25H46FeN6O8 [extracellular] -> ADP_C10H13N5O10P2 [cytosol] + Orthophosphate_HO4P [cytosol] + H+_H [cytosol] + Ferroxamine_C25H46FeN6O8 [cytosol]. Ferroxamine transport via ABC system, encoded by MUY_03649 and MUY_03650 and MUY_03651 and MUY_02730.
- H2O_H2O [cytosol] + ATP_C10H13N5O13P3 [cytosol] + hexanesulfonate_C6H13O3S [extracellular] -> ADP_C10H13N5O10P2 [cytosol] + Orthophosphate_HO4P [cytosol] + H+_H [cytosol] + hexanesulfonate_C6H13O3S [cytosol]. hexanesulfonate transport via ABC system, encoded by MUY_00968 and MUY_00969 and MUY_00970.
- H2O_H2O [cytosol] + ATP_C10H13N5O13P3 [cytosol] + L alanylglycine [extracellular] -> ADP_C10H13N5O10P2 [cytosol] + Orthophosphate_HO4P [cytosol] + H+_H [cytosol] + L alanylglycine [cytosol]. Dipeptide transport via ABC system (ala-gly) (EC 3.6.3.23, 3.A.1.5.-), encoded by MUY_01459 and MUY_01460 and MUY_01461 and MUY_01462.
- H2O_H2O [cytosol] + ATP_C10H13N5O13P3 [cytosol] + MOPS_C7H14NO4S [extracellular] -> ADP_C10H13N5O10P2 [cytosol] + Orthophosphate_HO4P [cytosol] + H+_H [cytosol] + MOPS_C7H14NO4S [cytosol]. MOPS transport via ABC system, encoded by MUY_00968 and MUY_00969 and MUY_00970.
- H2O_H2O [cytosol] + ATP_C10H13N5O13P3 [cytosol] + D Galactose [extracellular] -> ADP_C10H13N5O10P2 [cytosol] + Orthophosphate_HO4P [cytosol] + H+_H [cytosol] + D Galactose [cytosol]. D-Galactose ABC transport, encoded by (MUY_01190 and MUY_01191 and MUY_01192) or (MUY_01095).
- H2O_H2O [cytosol] + ATP_C10H13N5O13P3 [cytosol] + L Carnitine [extracellular] -> ADP_C10H13N5O10P2 [cytosol] + Orthophosphate_HO4P [cytosol] + H+_H [cytosol] + L Carnitine [cytosol]. Carnitine-ABC transport, encoded by MUY_03782 and MUY_03783 and MUY_03784 and MUY_03785.
- H2O_H2O [cytosol] + ATP_C10H13N5O13P3 [cytosol] + Gly Met [extracellular] -> ADP_C10H13N5O10P2 [cytosol] + Orthophosphate_HO4P [cytosol] + H+_H [cytosol] + Gly Met [cytosol]. Dipeptide transport via ABC system (gly-met) (EC 3.6.3.23, 3.A.1.5.-), encoded by MUY_01459 and MUY_01460 and MUY_01461 and MUY_01462.
- H2O_H2O [cytosol] + ATP_C10H13N5O13P3 [cytosol] + Ala His [extracellular] -> ADP_C10H13N5O10P2 [cytosol] + Orthophosphate_HO4P [cytosol] + H+_H [cytosol] + Ala His [cytosol]. Dipeptide transport via ABC system (ala-his) (EC 3.6.3.23, 3.A.1.5.-), encoded by MUY_01459 and MUY_01460 and MUY_01461 and MUY_01462.
- H2O_H2O [cytosol] + ATP_C10H13N5O13P3 [cytosol] + L Cysteine [extracellular] -> ADP_C10H13N5O10P2 [cytosol] + Orthophosphate_HO4P [cytosol] + H+_H [cytosol] + L Cysteine [cytosol]. Cysteine uptake (EC 3.6.3.21), encoded by MUY_00358.
- H2O_H2O [cytosol] + ATP_C10H13N5O13P3 [cytosol] + D Xylose [extracellular] -> ADP_C10H13N5O10P2 [cytosol] + Orthophosphate_HO4P [cytosol] + H+_H [cytosol] + D Xylose [cytosol]. D-Xylose-ABC transport, encoded by (MUY_01190 and MUY_01191 and MUY_01192) or (MUY_01095).
- H2O_H2O [cytosol] + ATP_C10H13N5O13P3 [cytosol] + D Ribose [extracellular] -> ADP_C10H13N5O10P2 [cytosol] + Orthophosphate_HO4P [cytosol] + H+_H [cytosol] + D Ribose [cytosol]. D-Ribose ABC transport (EC 3.6.3.17), encoded by (MUY_03977 and MUY_03978 and MUY_03979 and MUY_03980) or (MUY_01190 and MUY_01191 and MUY_01192) or (MUY_01095).
- H2O_H2O [cytosol] + ATP_C10H13N5O13P3 [cytosol] + L Cystine [extracellular] -> ADP_C10H13N5O10P2 [cytosol] + Orthophosphate_HO4P [cytosol] + H+_H [cytosol] + L Cystine [cytosol]. CYSTabc, encoded by MUY_00358.
- H2O_H2O [cytosol] + ATP_C10H13N5O13P3 [cytosol] + Lead_Pb [cytosol] -> ADP_C10H13N5O10P2 [cytosol] + Orthophosphate_HO4P [cytosol] + H+_H [cytosol] + Lead_Pb [extracellular]. Lead (Pb+2) ABC transporter, encoded by (MUY_03670) or (MUY_01597).
- H2O_H2O [cytosol] + ATP_C10H13N5O13P3 [cytosol] + Heme_C34H30FeN4O4 [extracellular] -> ADP_C10H13N5O10P2 [cytosol] + Orthophosphate_HO4P [cytosol] + Heme_C34H30FeN4O4 [cytosol] + H+_H [cytosol]. Heme-ABC transport, encoded by MUY_01160 and MUY_01159 and MUY_01158.
- Arsenite_H3O3As [cytosol] <-> Arsenite_H3O3As [extracellular]. arsenite transporter via uniport, encoded by MUY_02161.
- Arsenic acid [cytosol] <-> Arsenic acid [extracellular]. Arsenate transporter, encoded by MUY_02161.
- Fe3+_Fe [extracellular] -> Fe3+_Fe [cytosol]. FE3t4, no gene assigned.
- Hydrogen sulfide [extracellular] <-> Hydrogen sulfide [cytosol]. h2s transport (diffusion), no gene assigned.
- Nicotinate_C6H4NO2 [extracellular] <-> Nicotinate_C6H4NO2 [cytosol]. NACUP, no gene assigned.
- Cobalt_Co [extracellular] -> Cobalt_Co [cytosol]. cobalt transport in/out via permease (no H+), encoded by (MUY_00874) or (MUY_04021).
- Glycerol_C3H8O3 [cytosol] <-> Glycerol_C3H8O3 [extracellular]. glycerol transport in/out via diffusion reversible, encoded by MUY_01025.
- Oxygen_O2 [extracellular] <-> Oxygen_O2 [cytosol]. O2 transport via diffusion, no gene assigned.
- CO2_CO2 [extracellular] <-> CO2_CO2 [cytosol]. CO2 transport via diffusion, no gene assigned.
- L Arabitol [extracellular] <-> L Arabitol [cytosol]. L-arabinitol transport via passive diffusion, no gene assigned.
- Glycerone_C3H6O3 [extracellular] <-> Glycerone_C3H6O3 [cytosol]. Dihydroxyacetone transport via facilitated diffusion, no gene assigned.
- Glycogen_C30H52O26 [extracellular] <-> Glycogen_C30H52O26 [cytosol]. Glycogen transport in, no gene assigned.
- D Arabinose [extracellular] <-> D Arabinose [cytosol]. D-arabinose reversible transport, no gene assigned.
- Urea_CH4N2O [extracellular] <-> Urea_CH4N2O [cytosol]. Urea transport via facilitate diffusion, no gene assigned.
- L Glucitol [extracellular] <-> L Glucitol [cytosol]. L-sorbitol transport via passive diffusion, no gene assigned.
- Antimonite_Sb [cytosol] <-> Antimonite_Sb [extracellular]. antimonite  transporter via uniport (EC 2.A.59.-.-), no gene assigned.
- H2O_H2O [cytosol] + ATP_C10H13N5O13P3 [cytosol] + ala L asp L [extracellular] -> ADP_C10H13N5O10P2 [cytosol] + Orthophosphate_HO4P [cytosol] + H+_H [cytosol] + ala L asp L [cytosol]. Dipeptide transport via ABC system (ala-asp) (EC 3.6.3.23, 3.A.1.5.-), encoded by MUY_01459 and MUY_01460 and MUY_01461 and MUY_01462.
- H2O_H2O [cytosol] + ATP_C10H13N5O13P3 [cytosol] + Lactose_C12H22O11 [extracellular] -> ADP_C10H13N5O10P2 [cytosol] + Orthophosphate_HO4P [cytosol] + H+_H [cytosol] + Lactose_C12H22O11 [cytosol]. Lactose transport out via ABC system (EC 3.6.3.18), encoded by (MUY_01433 and MUY_01434 and MUY_01435) or (MUY_01450).
- H2O_H2O [cytosol] + ATP_C10H13N5O13P3 [cytosol] + Maltose_C12H22O11 [extracellular] -> ADP_C10H13N5O10P2 [cytosol] + Orthophosphate_HO4P [cytosol] + H+_H [cytosol] + Maltose_C12H22O11 [cytosol]. Maltose-ABC transport (EC 3.6.3.18, 3.6.3.19, 3.A.1.1.-), encoded by (MUY_01433 and MUY_01434 and MUY_01435) or (MUY_01450).
- H2O_H2O [cytosol] + ATP_C10H13N5O13P3 [cytosol] + Thiamin_C12H17N4OS [extracellular] -> ADP_C10H13N5O10P2 [cytosol] + Orthophosphate_HO4P [cytosol] + H+_H [cytosol] + Thiamin_C12H17N4OS [cytosol]. Thiamin-ABC transport (EC 7.6.2.p), encoded by MUY_04348 and MUY_04349.
- H2O_H2O [cytosol] + ATP_C10H13N5O13P3 [cytosol] + Choline_C5H14NO [extracellular] -> ADP_C10H13N5O10P2 [cytosol] + Orthophosphate_HO4P [cytosol] + H+_H [cytosol] + Choline_C5H14NO [cytosol]. Choline-ABC transport, encoded by MUY_03782 and MUY_03783 and MUY_03784 and MUY_03785.
- H2O_H2O [cytosol] + ATP_C10H13N5O13P3 [cytosol] + Cob(II)alamin_C62H89CoN13O14P [extracellular] -> ADP_C10H13N5O10P2 [cytosol] + Orthophosphate_HO4P [cytosol] + H+_H [cytosol] + Cob(II)alamin_C62H89CoN13O14P [cytosol]. Cobalamin uptake in via ABC transport (EC 3.6.3.33), encoded by MUY_03634 and MUY_03635 and MUY_03636.
- H2O_H2O [cytosol] + ATP_C10H13N5O13P3 [cytosol] + ala L Thr L [extracellular] -> ADP_C10H13N5O10P2 [cytosol] + Orthophosphate_HO4P [cytosol] + H+_H [cytosol] + ala L Thr L [cytosol]. Dipeptide transport via ABC system (ala-thr) (EC 3.A.1.5.-), encoded by MUY_01459 and MUY_01460 and MUY_01461 and MUY_01462.
- H2O_H2O [cytosol] + ATP_C10H13N5O13P3 [cytosol] + D Methionine [extracellular] -> ADP_C10H13N5O10P2 [cytosol] + Orthophosphate_HO4P [cytosol] + H+_H [cytosol] + D Methionine [cytosol]. D-Methionine-ABC transport (EC 7.4.2.j), encoded by (MUY_03580 and MUY_03581 and MUY_03582) or (MUY_00996 and MUY_01002) or (MUY_03329 and MUY_03330 and MUY_03332).
- H2O_H2O [cytosol] + ATP_C10H13N5O13P3 [cytosol] + Copper2_Cu [cytosol] -> ADP_C10H13N5O10P2 [cytosol] + Orthophosphate_HO4P [cytosol] + Copper2_Cu [extracellular] + H+_H [cytosol]. Copper export via ATPase (EC 3.6.3.-, 3.6.3.4, 3.A.3.-.-), encoded by (MUY_00457) or (MUY_03686).
- H2O_H2O [cytosol] + ATP_C10H13N5O13P3 [cytosol] + gly pro L [extracellular] -> ADP_C10H13N5O10P2 [cytosol] + Orthophosphate_HO4P [cytosol] + H+_H [cytosol] + gly pro L [cytosol]. Dipeptide transport via ABC system (gly-pro-L) (EC 3.A.1.5.-), encoded by MUY_01459 and MUY_01460 and MUY_01461 and MUY_01462.
- H2O_H2O [cytosol] + ATP_C10H13N5O13P3 [cytosol] + Glycine_C2H5NO2 [extracellular] -> ADP_C10H13N5O10P2 [cytosol] + Orthophosphate_HO4P [cytosol] + Glycine_C2H5NO2 [cytosol] + H+_H [cytosol]. glycine transport via ABC system (EC 3.6.3.21), encoded by MUY_02700 and MUY_02699 and MUY_02698.
- H2O_H2O [cytosol] + ATP_C10H13N5O13P3 [cytosol] + Taurine_C2H7NO3S [extracellular] -> ADP_C10H13N5O10P2 [cytosol] + Orthophosphate_HO4P [cytosol] + H+_H [cytosol] + Taurine_C2H7NO3S [cytosol]. Taurine-ABC transport (EC 3.6.3.36, 3.A.1.17.-), encoded by MUY_00968 and MUY_00969 and MUY_00970.
- H2O_H2O [cytosol] + ATP_C10H13N5O13P3 [cytosol] + Ala Gln [extracellular] -> ADP_C10H13N5O10P2 [cytosol] + Orthophosphate_HO4P [cytosol] + H+_H [cytosol] + Ala Gln [cytosol]. Dipeptide transport via ABC system (ala-gln) (EC 3.6.3.23, 3.A.1.5.-), encoded by MUY_01459 and MUY_01460 and MUY_01461 and MUY_01462.
- ATP_C10H13N5O13P3 [cytosol] + H2O_H2O [cytosol] + Nickel_Ni [extracellular] -> ADP_C10H13N5O10P2 [cytosol] + Orthophosphate_HO4P [cytosol] + Nickel_Ni [cytosol]. nickel_transporting ATPase (EC 3.6.3.24), encoded by (MUY_02945) or (MUY_02946).
- H2O_H2O [cytosol] -> H2O_H2O [extracellular]. H2Ot5, no gene assigned.
- H2O_H2O [cytosol] + ATP_C10H13N5O13P3 [cytosol] + Maltotriose_C18H32O16 [extracellular] -> ADP_C10H13N5O10P2 [cytosol] + Orthophosphate_HO4P [cytosol] + H+_H [cytosol] + Maltotriose_C18H32O16 [cytosol]. Maltotriose transport via ABC system (EC 3.6.3.18), no gene assigned.
- H2O_H2O [cytosol] + ATP_C10H13N5O13P3 [cytosol] + D Allose [extracellular] -> ADP_C10H13N5O10P2 [cytosol] + Orthophosphate_HO4P [cytosol] + H+_H [cytosol] + D Allose [cytosol]. D-Allose ABC transport (EC 3.6.3.17, 7.5.2.i), no gene assigned.
- H2O_H2O [cytosol] + ATP_C10H13N5O13P3 [cytosol] + L Djenkolic acid [extracellular] -> ADP_C10H13N5O10P2 [cytosol] + Orthophosphate_HO4P [cytosol] + H+_H [cytosol] + L Djenkolic acid [cytosol]. Djenkolate transporter via ABC system, no gene assigned.
- H2O_H2O [cytosol] + ATP_C10H13N5O13P3 [cytosol] + Thioglycolate_C2H3O2S [extracellular] -> ADP_C10H13N5O10P2 [cytosol] + Orthophosphate_HO4P [cytosol] + H+_H [cytosol] + Thioglycolate_C2H3O2S [cytosol]. thioglycolate transport via ABC system, no gene assigned.
- H2O_H2O [cytosol] + ATP_C10H13N5O13P3 [cytosol] + Lanthionine_C6H10N2O4S [extracellular] -> ADP_C10H13N5O10P2 [cytosol] + Orthophosphate_HO4P [cytosol] + H+_H [cytosol] + Lanthionine_C6H10N2O4S [cytosol]. lanthionine transport via ABC system, no gene assigned.
- H2O_H2O [cytosol] + ATP_C10H13N5O13P3 [cytosol] + Lipoate_C8H13O2S2 [extracellular] -> ADP_C10H13N5O10P2 [cytosol] + Orthophosphate_HO4P [cytosol] + H+_H [cytosol] + Lipoate_C8H13O2S2 [cytosol]. lipoic acid transport via ABC system, no gene assigned.
- H2O_H2O [cytosol] + ATP_C10H13N5O13P3 [cytosol] + Pyrophosphate_H2O7P2 [extracellular] -> ADP_C10H13N5O10P2 [cytosol] + Orthophosphate_HO4P [cytosol] + Pyrophosphate_H2O7P2 [cytosol] + H+_H [cytosol]. diphosphate transport in via ABC system, no gene assigned.